MNXR201902: reaction in the MetaNetX namespace

Reaction: reduced [NADPH--hemoprotein reductase] + (2S)-sakuranetin + O2 = oxidized [NADPH--hemoprotein reductase] + (2S)-7-methylcarthamidin + H2O
Not balanced or not checked.
Compounds:
- reduced [NADPH--hemoprotein reductase] (MNXM1090405; rheaG:11964)
- (2S)-sakuranetin (MNXM4915; chebi:28927), C16H14O5, charge 0, SMILES COC1=CC(O)=C2C(=O)C[C@@H](C3=CC=C(O)C=C3)OC2=C1
- O2 (MNXM735438; chebi:15379), O2, charge 0, SMILES O=O
- oxidized [NADPH--hemoprotein reductase] (MNXM1090406; rheaG:11965)
- (2S)-7-methylcarthamidin (MNXM148984; chebi:192815), C16H14O6, charge 0, SMILES COC1=C(O)C(O)=C2C(=O)C[C@@H](C3=CC=C(O)C=C3)OC2=C1
- H2O (WATER; mnx:WATER), H2O, charge 0, SMILES [H]O[H]

The same reaction in each source database:
- Rhea 73431: (2S)-sakuranetin + reduced [NADPH--hemoprotein reductase] + O2 = (2S)-7-methylcarthamidin + oxidized [NADPH--hemoprotein reductase] + H2O + H(+)
